Reaction: Spermidine + [eIF5A-precursor]-lysine <-> 1,3-Diaminopropane + [eIF5A-precursor]-deoxyhypusine (SABIO-RK)

Homo sapiens: deoxyhypusine synthase (EC 2.5.1.46), DHPS (P49366). Source: Reversal of the deoxyhypusine synthesis reaction. Generation of spermidine or homospermidine from deoxyhypusine by deoxyhypusine synthase (PMID 12788913).
  [eIF5A-precursor]-lysine + Spermidine => [eIF5A-precursor]-deoxyhypusine + 1,3-Diaminopropane; pH 9.5, 37 °C; Vmax 0.0675 ± 0.00268 M s^-1 g^-1, concentration([eIF5A-precursor]-lysine) 6.25e-06 M, concentration(Spermidine) 0 to 0.0002 M, concentration(unknown compound) 0.005 mg/ml, Km(Spermidine) 7.26e-06 ± 1.06e-06 M, Vmax/Km(Spermidine) 9300 s^-1 g^-1
  [eIF5A-precursor]-lysine + Spermidine => 1,3-Diaminopropane + [eIF5A-precursor]-deoxyhypusine; pH 9.5, 37 °C; Km([eIF5A-precursor]-lysine) 1.51e-06 ± 1.7e-07 M, Vmax/Km([eIF5A-precursor]-lysine) 4.35e+04 s^-1 g^-1, concentration(unknown compound) 0.005 mg/ml, concentration(Spermidine) 1e-05 M, Vmax 0.0657 ± 0.00336 M s^-1 g^-1
  [eIF5A-precursor]-deoxyhypusine + 1,3-Diaminopropane => [eIF5A-precursor]-lysine + Spermidine; pH 9.5, 37 °C; concentration(1,3-Diaminopropane) 0.0002 M, Vmax/Km([eIF5A-precursor]-deoxyhypusine) 1.447e+06 s^-1 g^-1, Km([eIF5A-precursor]-deoxyhypusine) 8.6e-07 ± 7.5e-08 M, concentration(unknown compound) 0.02 mg/ml, Vmax 1.239 ± 0.0258 M s^-1 g^-1
  [eIF5A-precursor]-deoxyhypusine + 1,3-Diaminopropane => [eIF5A-precursor]-lysine + Spermidine; pH 7.5, 37 °C; Km([eIF5A-precursor]-deoxyhypusine) 6.6e-07 ± 8.3e-08 M, concentration(1,3-Diaminopropane) 0.0002 M, concentration(unknown compound) 0.02 mg/ml, Vmax 0.1782 ± 0.00708 M s^-1 g^-1, Vmax/Km([eIF5A-precursor]-deoxyhypusine) 2.69e+05 s^-1 g^-1
  [eIF5A-precursor]-deoxyhypusine + 1,3-Diaminopropane => [eIF5A-precursor]-lysine + Spermidine; pH 7.5, 37 °C; concentration([eIF5A-precursor]-deoxyhypusine) 6.3e-07 M, concentration(1,3-Diaminopropane) 0 to 0.0002 M, Vmax/Km(1,3-Diaminopropane) 1730 s^-1 g^-1, concentration(unknown compound) 0.02 mg/ml, Km(1,3-Diaminopropane) 9.54e-05 ± 1.16e-05 M, Vmax 0.1647 ± 0.006 M s^-1 g^-1
  [eIF5A-precursor]-deoxyhypusine + 1,3-Diaminopropane => [eIF5A-precursor]-lysine + Spermidine; pH 9.5, 37 °C; Vmax/Km(1,3-Diaminopropane) 1.07e+04 s^-1 g^-1, Km(1,3-Diaminopropane) 0.0001058 ± 1.26e-05 M, concentration([eIF5A-precursor]-deoxyhypusine) 6.3e-07 M, Vmax 1.137 ± 0.0624 M s^-1 g^-1, concentration(unknown compound) 0.02 mg/ml, concentration(1,3-Diaminopropane) 0 to 0.0002 M
  Spermidine + [eIF5A-precursor]-lysine => [eIF5A-precursor]-deoxyhypusine + 1,3-Diaminopropane; pH 7.5, 37 °C; concentration(unknown compound) 0.005 mg/ml, concentration(Spermidine) 0 to 0.0002 M, concentration([eIF5A-precursor]-lysine) 6.25e-06 M, Km(Spermidine) 0.00015 M
Leishmania donovani: deoxyhypusine synthase (EC 2.5.1.46), B5APK2, A4GVE9. Source: Identification and characterization of a novel deoxyhypusine synthase in Leishmania donovani (PMID 19880510).
  Spermidine + [eIF5A-precursor]-lysine => 1,3-Diaminopropane + [eIF5A-precursor]-deoxyhypusine; recombinant; pH 9.2, 37 °C; concentration(Spermidine) 0 to 5e-06 M, Km([eIF5A-precursor]-lysine) 1.77e-06 M, concentration([eIF5A-precursor]-lysine) 0 to 5e-06 M, Km(Spermidine) 2.32e-05 M
Senecio vernalis: deoxyhypusine synthase (EC 2.5.1.46).
  Spermidine + [eIF5A-precursor]-lysine => [eIF5A-precursor]-deoxyhypusine + 1,3-Diaminopropane; recombinant; pH 9.25, 30 °C; concentration([eIF5A-precursor]-lysine) 0 to 1e-05 M, Km([eIF5A-precursor]-lysine) 1.3e-06 M, Vmax 5.8e-08 katal g^-1, concentration(Spermidine) 1e-05 M, kcat 0.0022 s^-1